2-(2-mercaptoethanol)-3-methyl-1,4-naphthoquinone
Homo sapiens, Comparative Toxicogenomics Database, MeSH C111898

Effects on cell and tissue processes:
- 2-(2-mercaptoethanol)-3-methyl-1,4-naphthoquinone promotes the reaction [baicalein results in decreased cell population proliferation], in Urinary Bladder, Cell Line, Tumor (PMID 18025287)
- 2-(2-mercaptoethanol)-3-methyl-1,4-naphthoquinone results in decreased cell population proliferation, in Urinary Bladder, Cell Line, Tumor (PMID 18025287)
